Organism: Homo sapiens
Source: miRTarBase
Content: experimentally tested microRNA to target interactions; genes are those of the organism named

Weak evidence from HITS-CLIP, PMID 19536157 (25):
CDH7, TNS1, YTHDC1, TNPO1, SPDYE1, USP6NL, PDE1B, ZBED11, SOX1, INSYN2B, ADAMTS20, AP3B1, TRABD2A, TAF2, GARIN1A, PLEKHG4B, ZNF799, NCKAP1L, ZNF470, KSR2, BCAS2, DNAJC9, NCAPG2, ST8SIA3, C1orf52

Weak evidence from HITS-CLIP, PMID 23313552 (3):
- RABGEF1 (RAB guanine nucleotide exchange factor 1)
- SEC24A (SEC24 homolog A, COPII component)
- STX6 (syntaxin 6)

Weak evidence from HITS-CLIP, PMID 23824327 (11):
SYAP1, ICOSLG, MAL2, SPOP, EXOC6, TRPS1, XIAP, B3GALT5, CAND1, LRIF1, SIX1

Weak evidence from HITS-CLIP, PMID 24906430 (1):
ERBB2

Weak evidence from HITS-CLIP, PMID 27418678 (5):
- SEZ6 (seizure related 6 homolog)
- WFDC6 (WAP four-disulfide core domain 6)
- REEP5 (receptor accessory protein 5)
- GSKIP (GSK3B interacting protein)
- MYO1F (myosin IF)

Weak evidence from PAR-CLIP, PMID 20371350 (9):
- ENTR1 (endosome associated trafficking regulator 1)
- POLDIP2 (DNA polymerase delta interacting protein 2)
- CBX3 (chromobox 3)
- ZNF516 (zinc finger protein 516)
- HGFAC (HGF activator)
- BBS10 (Bardet-Biedl syndrome 10)
- DEK (DEK proto-oncogene)
- MAP3K21 (mitogen-activated protein kinase kinase kinase 21)
- LMAN2 (lectin, mannose binding 2)

Weak evidence from PAR-CLIP, PMID 21572407 (8):
- UBE3A (ubiquitin protein ligase E3A)
- ADSS2 (adenylosuccinate synthase 2)
- EIF2S1 (eukaryotic translation initiation factor 2 subunit alpha)
- STAMBP (STAM binding protein)
- GATA6 (GATA binding protein 6)
- HOXB3 (homeobox B3)
- ELAVL2 (ELAV like RNA binding protein 2)
- YAF2 (YY1 associated factor 2)

Weak evidence from PAR-CLIP, PMID 22012620 (2):
ADAT2, PHACTR2

Weak evidence from PAR-CLIP, PMID 22100165 (4):
IGF1, F2RL2, TRIM66, RPN2

Weak evidence from PAR-CLIP, PMID 23446348 (2):
- NUP54 (nucleoporin 54)
- NDUFA12 (NADH:ubiquinone oxidoreductase subunit A12)

Weak evidence from PAR-CLIP, PMID 23592263 (8):
DAZAP2, G2E3, NUFIP2, SET, SLC7A1, TNRC6A, UBN2, VMA22

Weak evidence from PAR-CLIP, PMID 26701625 (3):
ARHGDIA SON MT1E

Weak evidence from PAR-CLIP, PMID 27292025 (1):
ATOH8

microRNA: hsa-miR-6739-3p
